Casini2022 - Methanothermobacter marburgensis Marburg (BioModels MODEL2211290003): genome-scale metabolic model of Methanothermobacter marburgensis str. Marburg
This model is described in these articles:
Casini, I., McCubbin, T., Esquivel-Elizondo, S., Luque, G.G., Evseeva, D., Fink, C., Beblawy, S., Youngblut, N.D., Aristilde, L., Huson, D., Drager, A., Ley, R., Marcellin, E., Angenent, L.T., Molitor, B. 2023. An integrated systems biology approach reveals differences in formate metabolism in the genus Methanothermobacter. Iscience, 26(10).
Casini, I., McCubbin, T., Esquivel-Elizondo, S., Luque, G.G., Evseeva, D., Fink, C., Beblawy, S., Youngblut, N.D., Aristilde, L., Huson, D., Drager, A., Ley, R., Marcellin, E., Angenent, L.T., Molitor, B. 2022. An integrated systems-biology platform for power-to-gas technology. bioRxiv, 2022.12.30.522236.
Methanogenesis allows methanogenic archaea (methanogens) to generate cellular energy for their growth while producing methane. Hydrogenotrophic methanogens thrive on carbon dioxide and molecular hydrogen as sole carbon and energy sources. Thermophilic and hydrogenotrophic Methanothermobacter spp. have been recognized as robust biocatalysts for a circular carbon economy and are now applied in power-to-gas technology. Here, we generated the first manually curated genome-scale metabolic reconstruction for three Methanothermobacter spp.. We investigated differences in growth performance of three wild-type strains and one genetically engineered strain in two independent chemostat bioreactor experiments, first, with molecular hydrogen and carbon dioxide, and second, with sodium formate. In the first experiment, we found the highest methane production rate for Methanothermobacter thermautotrophicus ΔH, while Methanothermobacter marburgensis Marburg reached the highest biomass growth rate. Transcriptomics and proteomics data sets from these steady-state bioreactors, in combination with the implementation of a pan-model that contains combined reactions from all three microbes, allowed us to perform an interspecies comparison. While the observed differences in the growth behavior cannot be fully explained, the comparison enabled us to identify crucial differences in growth-related pathways such as formate anabolism. In the second experiment, we found stable growth with a M. thermautotr

The model has 619 reactions, 555 metabolites and 509 genes. Metabolites by compartment: cytosol 507, extracellular 48.

Subsystems (reactions, genes):
- Exchange and demand reactions: 46, 0
- Pyrimidine Biosynthesis: 42, 23
- Purine Biosynthesis: 28, 24
- Transport reaction: 23, 8
- Methanogenesis: Methanopterin: 22, 10
- Methanogenesis: B12 cofactor synthesis: 21, 20
- NAD/NADP biosynthesis: 21, 11
- Sugar Biosynthesis: 16, 13
- Methanogenesis: Ion transport systems: 13, 32
- Methanogenesis: Coenzyme B: 12, 4
- Gluconeogenesis: 11, 10
- Amino Acids (Histidine): 11, 11
- Pseudo reaction: 11, 0
- Methanogenesis: CO2 reduction to methane: 10, 42
- Riboflavin biosynthesis: 10, 8
- Amino Acids (Tryptophan): 10, 13
- Lipid Biosynthesis (Phospholipid): 10, 8
- Porphyrin and chlorophyll metabolism: 9, 7
- Methanogenesis: Coenzyme F420: 9, 8
- Small molecular reactions: 9, 7
- Lipid Biosynthesis (Tetraethers): 9, 0
- Methanogenesis: Methanofuran: 8, 6
- Amino Acids (Arginine): 8, 7
- Amino Acids (Phenylalanine, tyrosine and tryptophan), Chorismate biosynthesis II: 8, 7
- Purine Biosynthesis (Guanine): 8, 8
- Purine Biosynthesis (Adenine): 8, 9
- Isoprenoid Biosynthesis, Lipid Biosynthesis: 8, 6
- Biomass Reaction: 8, 0
- Amino Acids (Lysine): 7, 5
- Methionine Salvage Pathway, Amino Acids (Methionine, Homocysteine): 7, 5
- Thiamine Biosynthesis: 7, 6
- Citrate Cycle (TCA), Pyruvate Metabolism: 6, 15
- Amino Acids (Valine): 6, 8
- Amino Acids (Leucine): 6, 5
- Biotin biosynthesis: 6, 4
- Methanogenesis: H2 Activation: 5, 50
- Methanogenesis: Coenzyme M: 5, 7
- CoA Biosynthesis, phosphopantothenate biosynthesis III: 5, 3
- Pseudomurein biosynthesis: 5, 13
- PreQ0/PreQ1: 5, 5
- Methanogenesis: Molybdopterin biosynthesis: 4, 4
- Coenzyme F430 synthesis: 4, 5
- Methanogenesis: Coenzyme B, Lysine Biosynthesis: 4, 4
- F390: 4, 1
- CoA Biosynthesis: 4, 3
- Amino Acids (Isoleucine II): 4, 4
- Amino Acids (Isoleucine): 4, 5
- Amino Acids (Histidine), PPP (Ribulose Monophosphate): 4, 5
- Amino Acids (Threonine): 4, 3
- Amino Acids (Phenylalanine): 4, 6
- Amino Acids (Tyrosine): 4, 6
- Lipid Biosynthesis: 4, 4
- Lipid Biosynthesis (Glycolipid): 4, 0
- Sugar Biosynthesis (dTDP-L-rhamnose biosynthesis): 4, 4
- PPP: 3, 2
- Amino Acids (Isoleucine IV): 3, 4
- Amino Acids (Serine): 3, 3
- Amino Acids (Cysteine): 3, 3
- Small molecular reactions (sulfur): 3, 2
- Oxidative stress response, F420 dependent Oxidoreductase: 3, 5
- Mevalonate Biosynthesis, Lipid Biosynthesis: 3, 3
- Methanogenesis: Transport reaction: 3, 0
- Methanogenesis: ADP phosphorylation via the Na+-motive force: 2, 11
- Methanogenesis: Molybdenum cofactor biosynthesis: 2, 6
- Citrate Cycle (TCA): 2, 6
- Pyruvate Metabolism, Citrate Cycle (TCA): 2, 3
- Gluconeogenesis, PPP: 2, 2
- Amino Acids (Lysine, Homoserine): 2, 2
- Biomass (other): 2, 2
- Amino Acids (Proline): 2, 2
- Amino Acids (Homoserine, Threonine): 2, 2
- Amino Acids (Homoserine): 2, 1
- Amino Acids (Phenylalanine, tyrosine and tryptophan), 3-dehydroquinate biosynthesis II: 2, 1
- Amino Acids (Glutamate): 2, 7
- Purine Biosynthesis (Salvage): 2, 2
- Purine Biosynthesis, Pyruvate Metabolism: 2, 0
- Oxidative stress response: 2, 2
- Glycerol-1-Phosphate Biosynthesis, Lipid Biosynthesis: 2, 1
- Carotenoid Biosynthesis: 2, 1
- Methanogenesis: NiFe center synthesis, Arginine Biosynthesis, Pyrimidine Biosynthesis: 1, 2
- Methanogenesis: FeS-centers of hydrogenases, Fmd, Fwd, Hdr and ferredoxins synthesis: 1, 1
- Acetyl-CoA pathway: 1, 1
- Formate: 1, 2
- Gluconeogenesis, 3-dehydroquinate biosynthesis II: 1, 1
- Amino Acids (Asparagine, Glutamine): 1, 2
- Amino Acids (Asparagine): 1, 1
- Amino Acids (Glutamine): 1, 1
- Amino Acids (Glycine): 1, 1
- Amino Acids decomposition: 1, 1
- Amino Acids (Methionine, Homocysteine): 1, 2
- Amino Acids (Methionine): 1, 1
- Methanogenesis: Methanopterin (precursor): 1, 1
- Amino Acids (Phenylalanine, Tyrosine): 1, 1
- Amino Acids (Alanine): 1, 1
- Oxidative stress response; Small molecular reactions: 1, 1
- Formaldehyde degradation: 1, 1
- Purine Biosynthesis (Xanthosine): 1, 1
- Glycerol-3-Phosphate Biosynthesis, Lipid Biosynthesis: 1, 0
- myo-inositol 1-phosphate biosynthesis, Lipid Biosynthesis: 1, 1
- Lipid Biosynthesis (Glycolipid), Pseudo reaction: 1, 0
- Vitamin B6: 1, 2
- Small-Molecule Reaction, NAD/NADP biosynthesis: 1, 0
- Nitrogen fixation: 1, 3
- Disconnected: 1, 1
- Methanogenesis: Formate: 1, 2

Biomass reaction protein synthesis biomass rxn (MM): 0.8182 L-Alanine + 0.4712 L-Arginine + 0.4394 L-Aspartate + 0.417 L-Asparagine + 0.1431 L-Cysteine + 0.5363 L-Glutamate + 0.3979 L-Glutamine + 0.8988 Glycine + 0.192 L-Histidine, glyoxaline-5-alanine + 0.5372 L-Isoleucine, 2-Amino-3-methylvaleric acid + 0.8065 L-Leucine + 0.5829 L-Lysine, 2,6-Diaminohexanoic acid + 0.2426 L-Methionine + 0.3391 L-Phenylalanine + 0.3685 L-Proline + 0.4517 L-Serine + 0.4574 L-Threonine + 0.0842 L-Tryptophan + 0.2674 L-Tyrosine + 0.6883 L-Valine + 39.5203 ATP + 39.5203 water => Protein (biomass rxn) + 39.5203 ADP + 39.5203 Phosphate + 39.5203 Intracellular proton, H+_c

Biomass reaction dna synthesis biomass rxn (MM): 0.8343 dATP, 2'-Deoxyadenosine 5'-triphosphate, Deoxyadenosine 5'-triphosphate, Deoxyadenosine triphosphate + 0.8343 dTTP, Deoxythymidine triphosphate, Deoxythymidine 5'-triphosphate, TTP + 0.7904 dGTP, 2'-Deoxyguanosine 5'-triphosphate, Deoxyguanosine 5'-triphosphate, Deoxyguanosine triphosphate + 0.7904 dCTP, Deoxycytidine 5'-triphosphate, Deoxycytidine triphosphate, 2'-Deoxycytidine 5'-triphosphate + 4.4355 ATP + 4.4355 water => 4.4355 ADP + 4.4355 Phosphate + 4.4355 Intracellular proton, H+_c + 3.2495 Diphosphate + DNA (biomass rxn)